A lipid-related gene of Caenorhabditis elegans (LIPID MAPS Proteome Database).

GO function: lipid binding (IEA)
GO process: lipid transport (IEA); lipoprotein metabolic process (IEA)
GO component: extracellular region (IEA)
Domains: Apolipoprotein L

Together, these records describe F07F6.8, Protein F07F6.8 (Caenorhabditis elegans).